(aminoalkyl)phosphonate N-acetyltransferase / [protein]-L-lysine N-acetyltransferase
KEGG ortholog K09994
Symbol: phnO
EC: 2.3.1.280, 2.3.1.338

## Reactions catalysed
* Acetyl-CoA + 2-Aminoethylphosphonate <=> 2-Acetamidoethylphosphonate + CoA (R11479)

## Pathways
* Phosphonate and phosphinate metabolism (map00440)

## Functional classification
* Enzymes > 2. Transferases > 2.3  Acyltransferases > 2.3.1  Transferring groups other than aminoacyl groups > 2.3.1.280  (aminoalkyl)phosphonate N-acetyltransferase

## Genes in model organisms
* Escherichia coli K-12 MG1655: phnO

## Cross-references
* COG: COG0454

## References
* Hove-Jensen B et al. Catabolism and detoxification of 1-aminoalkylphosphonic acids: N-acetylation by the phnO gene product. PLoS One 7:e46416 (2012) doi:10.1371/journal.pone.0046416
